Relations of Homo sapiens MIR297 in Comparative Toxicogenomics Database, through Pathway Commons

MIR297 is affected by Silver [PMID 26551752]; cisplatin [PMID 21274007]; sporidesmin A [PMID 28193462].